Pentobarbital
Canis lupus familiaris, Comparative Toxicogenomics Database, MeSH D010424

Pentobarbital results in increased activity of protein:
- REN (PMID 6348358)

Effects on cell and tissue processes:
- Pentobarbital promotes the reaction [Dobutamine results in increased cardiac muscle contraction], in Heart (PMID 1260986)
- Propranolol inhibits the reaction [Pentobarbital promotes the reaction [Dobutamine results in increased cardiac muscle contraction]], in Heart (PMID 1260986)
- Pentobarbital results in decreased regulation of blood pressure, in Arteries (PMID 6018759)
- Pentobarbital results in decreased regulation of blood pressure, in Blood Vessels (PMID 6348358)
- Pentobarbital results in increased regulation of blood pressure, in Blood Vessels (PMID 2900909, 6348358)
- [Propranolol co-treated with Pentobarbital] results in decreased regulation of blood pressure, in Blood Vessels (PMID 2900909)
- Dronabinol inhibits the reaction [Pentobarbital results in increased regulation of heart rate], in Heart (PMID 935652)
- Pentobarbital promotes the reaction [Dobutamine results in increased regulation of heart rate], in Heart (PMID 1260986)
- Pentobarbital results in increased regulation of heart rate, in Heart (PMID 2900909, 6348358, 935652)
- [Propranolol co-treated with Pentobarbital] results in decreased regulation of heart rate, in Heart (PMID 2900909)
- Propranolol inhibits the reaction [Pentobarbital promotes the reaction [Dobutamine results in increased regulation of heart rate]], in Heart (PMID 1260986)
- Naloxone promotes the reaction [Pentobarbital results in increased vasoconstriction], in Blood Vessels (PMID 6709151)
